Deoxycholic Acid
Mus musculus, Comparative Toxicogenomics Database, MeSH D003840

Deoxycholic Acid results in increased expression of mRNA:
- Ccl2, Ccl20, Ccl5, Ccl7, Csf2, Csf3, Cxcl1, Cxcl10, Cxcl11, Cxcl2, Icam1, Plaur, Ptgs2, Serpine1, Vcam1 (PMID 21224055)
- Abcb4, Fabp6, Fgf15, Nfe2l2, Nqo1, Nr0b2, Nr1i2, Slc51a (PMID 25582706)
- Abcg5, Abcg8, Slc10a1, Slc51b, Slco1a4 (PMID 21914718)
- Klf4, Nanog, Pou5f1, Sox2 (PMID 27151938)
- Il10, Il1b, Il6 (PMID 23911798)
- Egr1 (PMID 19931294)
- Nr1i3 (PMID 16929008)
- Tnf (PMID 33662127)

Deoxycholic Acid results in decreased expression of mRNA:
- Adipoq, Ces1d, Lep, Lipe, Plin1, Pnpla2, Pparg, Retn (PMID 23911798)
- Abcb11, Cyp27a1, Cyp7b1, Cyp8b1, Slc22a1, Slc51a (PMID 21914718)
- Abcc3, Slc10a1, Slco1a1 (PMID 25582706)
- Cyp7a1 (PMID 20671298)

Deoxycholic Acid affects the expression of mRNA:
- Abcb4, Abcc2, Abcc3, Slc22a7 (PMID 21914718)
- Slco1b2 (PMID 25582706)

Deoxycholic Acid results in increased expression of protein:
- Cxcl2, Icam1 (PMID 21224055)
- Egr1 (PMID 19931294)

Deoxycholic Acid results in increased phosphorylation of protein:
- Mapk1, Mapk3 (PMID 19931294)

Deoxycholic Acid results in increased activity of protein:
- Nr1h4 (PMID 22531947)

Deoxycholic Acid results in increased secretion of protein:
- Tnf (PMID 33662127)

Interactions in context:
- SLCO1A1 protein affects the susceptibility to [Deoxycholic Acid results in decreased expression of ABCB11 mRNA] (PMID 21914718)
- SLCO1A1 protein affects the susceptibility to [Deoxycholic Acid affects the expression of ABCB4 mRNA] (PMID 21914718)
- SLCO1A1 protein affects the susceptibility to [Deoxycholic Acid affects the expression of ABCC2 mRNA] (PMID 21914718)
- SLCO1A1 protein affects the susceptibility to [Deoxycholic Acid affects the expression of ABCC3 mRNA] (PMID 21914718)
- SLCO1A1 protein affects the susceptibility to [Deoxycholic Acid results in increased expression of ABCG5 mRNA] (PMID 21914718)
- SLCO1A1 protein affects the susceptibility to [Deoxycholic Acid results in increased expression of ABCG8 mRNA] (PMID 21914718)
- AHR gene mutant form inhibits the reaction [Tetrachlorodibenzodioxin results in decreased secretion of Deoxycholic Acid] (PMID 29452137)
- AHR gene mutant form results in decreased abundance of Deoxycholic Acid (PMID 32679164)
- AHR gene mutant form results in increased secretion of Deoxycholic Acid (PMID 32679164)
- EGR1 promotes the reaction [Deoxycholic Acid results in increased expression of CCL7 mRNA] (PMID 21224055)
- EGR1 promotes the reaction [Deoxycholic Acid results in increased expression of CSF2 mRNA] (PMID 21224055)
- EGR1 promotes the reaction [Deoxycholic Acid results in increased expression of CSF3 mRNA] (PMID 21224055)
- EGR1 promotes the reaction [Deoxycholic Acid results in increased expression of CXCL1 mRNA] (PMID 21224055)
- EGR1 protein promotes the reaction [Deoxycholic Acid results in increased expression of CXCL2 mRNA] (PMID 21224055)
- EGR1 protein promotes the reaction [Deoxycholic Acid results in increased expression of CXCL2 protein] (PMID 21224055)
- SLCO1A1 protein affects the susceptibility to [Deoxycholic Acid results in decreased expression of CYP27A1 mRNA] (PMID 21914718)
- [Deoxycholic Acid results in increased activity of NR1H4 protein] which results in increased expression of CYP7A1 mRNA (PMID 22531947)
- SLCO1A1 protein affects the susceptibility to [Deoxycholic Acid results in decreased expression of CYP7A1 mRNA] (PMID 21914718)
- SLCO1A1 protein affects the susceptibility to [Deoxycholic Acid results in decreased expression of CYP7B1 mRNA] (PMID 21914718)
- SLCO1A1 protein affects the susceptibility to [Deoxycholic Acid results in decreased expression of CYP8B1 mRNA] (PMID 21914718)
- EGR1 promotes the reaction [Deoxycholic Acid results in increased expression of SERPINE1 mRNA] (PMID 21224055)
- EGR1 protein promotes the reaction [Deoxycholic Acid results in increased expression of ICAM1 mRNA] (PMID 21224055)
- EGR1 protein promotes the reaction [Deoxycholic Acid results in increased expression of ICAM1 protein] (PMID 21224055)
- SL 327 inhibits the reaction [Deoxycholic Acid results in increased expression of EGR1 mRNA] (PMID 19931294)
- SL 327 inhibits the reaction [Deoxycholic Acid results in increased expression of EGR1 protein] (PMID 19931294)
- U 0126 inhibits the reaction [Deoxycholic Acid results in increased expression of EGR1 mRNA] (PMID 19931294)
- U 0126 inhibits the reaction [Deoxycholic Acid results in increased expression of EGR1 protein] (PMID 19931294)
- Deoxycholic Acid binds to and results in increased activity of GPBAR1 protein (PMID 23041323)
- GPBAR1 protein results in increased susceptibility to Deoxycholic Acid (PMID 23041323)
- HSD11B1 gene mutant form results in increased abundance of Deoxycholic Acid (PMID 25061560)
- Deoxycholic Acid promotes the reaction [Irinotecan results in decreased secretion of IL10 protein] (PMID 26706406)
- IL10 gene mutant form results in decreased abundance of Deoxycholic Acid (PMID 27580383)
- SL 327 inhibits the reaction [Deoxycholic Acid results in increased phosphorylation of MAPK1 protein] (PMID 19931294)
- U 0126 inhibits the reaction [Deoxycholic Acid results in increased phosphorylation of MAPK1 protein] (PMID 19931294)
- SL 327 inhibits the reaction [Deoxycholic Acid results in increased phosphorylation of MAPK3 protein] (PMID 19931294)
- U 0126 inhibits the reaction [Deoxycholic Acid results in increased phosphorylation of MAPK3 protein] (PMID 19931294)
- POR gene mutant form results in decreased abundance of Deoxycholic Acid (PMID 25034404)
- PPARA gene mutant form results in decreased abundance of Deoxycholic Acid (PMID 29175453)
- SLCO1A1 protein affects the susceptibility to [Deoxycholic Acid affects the expression of SLC22A7 mRNA] (PMID 21914718)
- Deoxycholic Acid inhibits the reaction [SLC27A5 protein results in increased uptake of Fatty Acids] (PMID 22531947)
- SLCO1A1 protein affects the susceptibility to [Deoxycholic Acid results in decreased expression of SLC51A mRNA] (PMID 21914718)
- SLCO1A1 protein affects the susceptibility to [Deoxycholic Acid results in increased expression of SLC51B mRNA] (PMID 21914718)
- SLCO1A1 protein affects the susceptibility to and affects the abundance of Deoxycholic Acid (PMID 21914718)
- SLCO1A1 protein affects the susceptibility to [Deoxycholic Acid results in increased abundance of Bile Acids and Salts] (PMID 21914718)
- SLCO1A1 protein affects the susceptibility to [Deoxycholic Acid results in increased abundance of Glycodeoxycholic Acid] (PMID 21914718)
- SLCO1A1 protein affects the susceptibility to [Deoxycholic Acid results in increased abundance of Taurodeoxycholic Acid] (PMID 21914718)
- SLCO1A1 protein affects the susceptibility to [Deoxycholic Acid results in increased expression of SLCO1A4 mRNA] (PMID 21914718)
- [Deoxycholic Acid results in increased secretion of TNF protein] which results in increased susceptibility to Acetaminophen (PMID 33662127)

Effects on cell and tissue processes:
- [Chlorpromazine results in increased bile acid and bile salt transport] which results in increased uptake of Deoxycholic Acid, in Liver (PMID 35708773)
- [Cyclosporine affects bile acid and bile salt transport] which results in increased uptake of Deoxycholic Acid, in Liver (PMID 35708773)
- [Glyburide affects bile acid and bile salt transport] which results in increased uptake of Deoxycholic Acid, in Liver (PMID 35708773)
- [Dexamethasone affects bile acid biosynthetic process] which results in decreased abundance of Deoxycholic Acid, in Liver (PMID 29222744)
- [Dexamethasone affects bile acid biosynthetic process] which results in increased abundance of Deoxycholic Acid, in Ileum (PMID 29222744)
- [[Dexamethasone co-treated with Ibuprofen] affects bile acid biosynthetic process] which results in decreased abundance of Deoxycholic Acid, in Liver (PMID 29222744)
- [[Dexamethasone co-treated with Ibuprofen] affects bile acid biosynthetic process] which results in increased abundance of Deoxycholic Acid, in Ileum (PMID 29222744)
- [1-Naphthylisothiocyanate affects bile acid metabolic process] which results in decreased abundance of Deoxycholic Acid, in Plasma (PMID 32579994)
- [1-Naphthylisothiocyanate affects bile acid metabolic process] which results in decreased abundance of Deoxycholic Acid, in Liver (PMID 37348807)
- [1-Naphthylisothiocyanate affects bile acid metabolic process] which results in decreased abundance of Deoxycholic Acid, in Bile (PMID 37348807)
- [2,3,7,8-tetrachlorodibenzofuran results in increased bile acid metabolic process] which results in increased abundance of Deoxycholic Acid, in Intestine, Small (PMID 25768209)
- [Arsenic affects bile acid metabolic process] which results in increased abundance of Deoxycholic Acid, in Feces (PMID 39317010)
- [beta-hexachlorocyclohexane affects bile acid metabolic process] which results in increased abundance of Deoxycholic Acid, in Gallbladder (PMID 28392238)
- [Dichlorodiphenyl Dichloroethylene affects bile acid metabolic process] which results in increased abundance of Deoxycholic Acid, in Gallbladder (PMID 28392238)
- [[enilconazole results in increased modulation of biological quality in another organism] which results in increased bile acid metabolic process] which affects the abundance of Deoxycholic Acid, in Serum (PMID 32814239)
- [Ibuprofen affects bile acid metabolic process] which results in decreased abundance of Deoxycholic Acid, in Liver (PMID 38815664)
- [[Polyethylenes results in increased abundance of Microplastics] which affects bile acid metabolic process] which results in decreased abundance of Deoxycholic Acid, in Liver (PMID 40042913)
- [senecionine affects bile acid metabolic process] which results in increased abundance of Deoxycholic Acid, in Serum (PMID 38703205)
- SEW2871 inhibits the reaction [[1-Naphthylisothiocyanate affects bile acid metabolic process] which results in decreased abundance of Deoxycholic Acid], in Plasma (PMID 32579994)
- [Tetrachlorodibenzodioxin affects bile acid secretion] which results in decreased secretion of Deoxycholic Acid, in Bile (PMID 29452137)
- [1-(2-cyano-3,12-dioxooleana-1,9-dien-28-oyl) imidazole results in increased canalicular bile acid transport] which results in increased abundance of Deoxycholic Acid, in Bile (PMID 32738332)
- [1-(2-cyano-3,12-dioxooleana-1,9-dien-28-oyl) imidazole results in increased canalicular bile acid transport] which results in increased abundance of Deoxycholic Acid, in Liver (PMID 32738332)
- [[NFE2L2 gene mutant form affects the susceptibility to 1-(2-cyano-3,12-dioxooleana-1,9-dien-28-oyl) imidazole] which affects canalicular bile acid transport] which results in increased abundance of Deoxycholic Acid, in Serum (PMID 32738332)
- Deoxycholic Acid results in increased membrane lipid catabolic process, in Macrophages (PMID 8949657)
- Ursodeoxycholic Acid inhibits the reaction [Deoxycholic Acid results in increased membrane lipid catabolic process], in Macrophages (PMID 8949657)
- Deoxycholic Acid affects positive regulation of neutrophil chemotaxis, in Adipose Tissue (PMID 23911798)
- [Atorvastatin affects regulation of bile acid metabolic process] which results in increased abundance of Deoxycholic Acid, in Feces (PMID 25278499)
- [Dextran Sulfate affects regulation of bile acid metabolic process] which results in decreased abundance of Deoxycholic Acid, in Feces (PMID 27580383)
- [[Dietary Fats co-treated with Streptozocin] results in decreased regulation of bile acid metabolic process] which results in decreased abundance of Deoxycholic Acid, in Liver (PMID 29382564)
- [GW 4064 affects regulation of bile acid metabolic process] which results in increased abundance of Deoxycholic Acid, in Blood (PMID 27609522)
- [Methamphetamine results in decreased regulation of bile acid metabolic process] which results in decreased abundance of Deoxycholic Acid, in Cecum (PMID 35688268)
- obeticholic acid inhibits the reaction [[Methamphetamine results in decreased regulation of bile acid metabolic process] which results in decreased abundance of Deoxycholic Acid], in Cecum (PMID 35688268)
- [diosbulbin B results in increased response to chemical] which results in decreased abundance of Deoxycholic Acid, in Plasma (PMID 32148032)
- [Doxorubicin affects steroid metabolic process] which affects the abundance of Deoxycholic Acid, in Serum (PMID 36587877)
- fuzi drug herbal affects the reaction [[Doxorubicin affects steroid metabolic process] which affects the abundance of Deoxycholic Acid], in Serum (PMID 36587877)
